bisphenol A
Macrophthalmus japonicus, Comparative Toxicogenomics Database, MeSH C006780

Bisphenol A affects the expression of mRNA:
- MAPK14 (PMID 32825142)

Effects on cell and tissue processes:
- bisphenol A results in decreased tyrosinase activity, in Gills (PMID 30682408)
